One subsystem of OptFlux repository model iAK692, a genome-scale metabolic model of an organism that the file does not name: 2 reactions.

- urea [cytosol] <-> urea [extra_organism]. Urea transport via diffusion (extracellular to periplasm), no gene assigned. Closed in the default model.
Boundary reactions, extra_organism, closed by default: urea.

Subsystem: Urea exchange